Terpenoid Backbone Biosynthesis (SMP0002384, PW002485)

Organism: Saccharomyces cerevisiae
Category: Metabolite Pathway / Metabolic

Description:
The biosynthesis of steroids begins with acetyl coa being turned into acetoacetyl through a acetoacetyl CoA thiolase. Acetoacetyl -CoA reacts with an acetyl-CoA and water through a 3-hydroxy 3-methylglutaryl coenzyme A synthase resulting in the release of coenzyme A, hydrogen ion and (S)-3-hydroxy-3-methylglutaryl-CoA. The latter compound reacts with NADPH and a hydrogen ion through a 3-hydroxy-3-methylglutaryl-coenzyme A resulting in the release of coenzyme A , NADP and mevalonate. Mevalonate is then phosphorylated through an ATP driven kinase mevalonate kinase resulting in the release of ADP, hydrogen ion and mevalonate 5-phosphate. The latter compound is phosphorylated through an ATP driven kinase, phosphomevalonate kinase resulting in the release of ADP and mevalonate diphosphate. This latter compound then reacts with an ATP driven mevalonate diphosphate decarboxylase resulting in the release of ADP, carbon dioxide, a phosphate and a isopentenyl diphosphate. The latter compound can be isomerized into dimethylallyl diphosphate or reacth with a dimethylallyl diphosphate to produce geranyl diphosphate. Geranyl diphosphate reacts with a isopentenyl through a farnesyl diphosphate synthase resulting in the release of diphosphate and farnesyl diphosphate. Farnesyl diphosphate has three different fates: 1.-Producing hexaprenyl diphosphate in the mitocondrial inner membrane by reacting with 3 isopentenyl diphosphate 2.-Producing geranylgeranyl diphosphate in the cytoplasm by reacting with one isopentenyl diphosphate 3.-Producing a dolichol precursor in the ER by reacting with 13 isopentenyl diphosphates.

Reactions and transport:
1. 2 Acetyl-CoA <=> Acetoacetyl-CoA + Coenzyme A; catalysed by 3-ketoacyl-CoA thiolase, peroxisomal (POT1); EC 2.3.1.9; in Cytoplasm
2. Water + Acetoacetyl-CoA + Acetyl-CoA => Coenzyme A + 3-Hydroxy-3-methylglutaryl-CoA; catalysed by Hydroxymethylglutaryl-CoA synthase (ERG13); EC 2.3.3.10
3. 3-Hydroxy-3-methylglutaryl-CoA + NADPH => NADP + Mevalonic acid + Coenzyme A; catalysed by 3-hydroxy-3-methylglutaryl-coenzyme A reductase (HMG1, HMG2); EC 1.1.1.34; in Endoplasmic Reticulum
4. Adenosine triphosphate + Mevalonic acid => Mevalonic acid-5P + Adenosine diphosphate; catalysed by mevalonate kinase (ERG12); EC 2.7.1.36; in Cytoplasm
5. Adenosine triphosphate + Mevalonic acid-5P => (S)-5-Diphosphomevalonic acid + Adenosine diphosphate; catalysed by Phosphomevalonate kinase (ERG8); EC 2.7.4.2; in Peroxisome
6. Adenosine triphosphate + (S)-5-Diphosphomevalonic acid => Carbon dioxide + Isopentenyl pyrophosphate + Adenosine diphosphate + Phosphate; catalysed by Diphosphomevalonate decarboxylase (MVD1); EC 4.1.1.33; in Cytoplasm
7. Isopentenyl pyrophosphate <=> Dimethylallylpyrophosphate; catalysed by Isopentenyl-diphosphate Delta-isomerase (IDI1); EC 5.3.3.2; in Peroxisome
8. Dimethylallylpyrophosphate + Isopentenyl pyrophosphate => Geranyl-PP + Pyrophosphate; catalysed by Geranylgeranyl pyrophosphate synthase, Farnesyl pyrophosphate synthase (ERG20); in Cytoplasm
9. Isopentenyl pyrophosphate + Geranyl-PP => Farnesyl pyrophosphate + Pyrophosphate; catalysed by Farnesyl pyrophosphate synthase (ERG20), Geranylgeranyl pyrophosphate synthase; in Cytoplasm
10. Farnesyl pyrophosphate + Isopentenyl pyrophosphate => Geranylgeranyl-PP + Pyrophosphate; catalysed by Geranylgeranyl pyrophosphate synthase; EC 2.5.1.-,2.5.1.1, 2.5.1.29, 2.5.1.10
11. Farnesyl pyrophosphate + 3 Isopentenyl pyrophosphate => All-trans-hexaprenyl diphosphate + 3 Pyrophosphate; catalysed by Hexaprenyl pyrophosphate synthase, mitochondrial (COQ1); EC 2.5.1.-
12. Farnesyl pyrophosphate + 13 Isopentenyl pyrophosphate => di-trans, poly-cis-polyprenyl diphosphate (C80) + 13 Pyrophosphate; catalysed by dehydrodolichyl diphosphate synthase complex (RER2, NUS1, SRT1); EC 2.5.1.87

Linked pathways:
Butyrate Metabolism (SMP0000073) via Acetoacetyl-CoA; Valine, Leucine, and Isoleucine Degradation (SMP0000032) via Acetyl-CoA; Fatty Acid Metabolism (SMP0000051) via Acetyl-CoA; Tryptophan Metabolism (SMP0000063) via Acetyl-CoA; Pyruvate Metabolism (SMP0000060) via Acetyl-CoA, Acetoacetyl-CoA

Proteins:
Hydroxymethylglutaryl-CoA synthase (ERG13, P54839); ditrans,polycis-polyprenyl diphosphate synthase SRT1 (SRT1, Q03175); Hexaprenyl pyrophosphate synthase, mitochondrial (COQ1, P18900); dehydrodolichyl diphosphate syntase complex subunit NUS1 (NUS1, Q12063); ditrans,polycis-polyprenyl diphosphate synthase RER2 (RER2, P35196); 3-ketoacyl-CoA thiolase, peroxisomal (POT1, P27796); mevalonate kinase (ERG12, P07277); 3-hydroxy-3-methylglutaryl-coenzyme A reductase 2 (HMG2, P12684); 3-hydroxy-3-methylglutaryl-coenzyme A reductase 1 (HMG1, P12683); Isopentenyl-diphosphate Delta-isomerase (IDI1, P15496); Diphosphomevalonate decarboxylase (MVD1, P32377); Farnesyl pyrophosphate synthase (ERG20, P08524); Phosphomevalonate kinase (ERG8, P24521)

Metabolites:
(S)-5-Diphosphomevalonic acid; 3-Hydroxy-3-methylglutaryl-CoA; Acetoacetyl-CoA; Acetyl-CoA; Adenosine diphosphate; Adenosine triphosphate; All-trans-hexaprenyl diphosphate; Carbon dioxide; Coenzyme A; Dimethylallylpyrophosphate; Farnesyl pyrophosphate; Geranyl-PP; Geranylgeranyl-PP; Isopentenyl pyrophosphate; Mevalonic acid; Mevalonic acid-5P; NADP; NADPH; Phosphate; Pyrophosphate; Water; di-trans, poly-cis-polyprenyl diphosphate (C80)

References:
PMID 11442630, PMID 12427975, PMID 2681213, PMID 2198286, PMID 7813418, PMID 24374639, PMID 9858571, PMID 8091860, PMID 8533471, PMID 9169867, PMID 9169872, PMID 14562106